Regulon: yybP-ykoY regulon
Species: Mycobacterium flavescens PYR-GCK
Database: RegPrecise 3
Regulator family: RF00080
Regulog: yybP-ykoY - Mycobacteriaceae
Regulator type: RNA regulatory element
Size: 2 genes in 2 operons
Method: comparative genomics reconstruction; positions are relative to the first gene's start codon

Regulated operons:
- COG2119. Element: GCGACAACGAAGGGG... at -193 (score 54.4). Genes: COG2119 (Mflv_2016): Possible transmambrane protein.
- ykoY. Element: AGCCGCTTGGAGGGG... at -137 (score 49.3). Genes: ykoY (Mflv_1405): Membrane protein TerC, possibly involved in tellurium resistance.
